# Hydrangenol
KEGG compound C10262

Properties:
* Formula: C15H12O4
* Exact mass: 256.0736
* Mol weight: 256.25

Classification:
* Phytochemical compounds > Shikimate / acetate-malonate pathway derived compounds > Stilbenoids > Miscellaneous stilbenoids

Cross-references:
* CAS: 480-47-7
* PubChem: 12448
* ChEBI: 5776
* KNApSAcK: C00000217
* NIKKAJI: J12.398F
